azaribine
Homo sapiens, Comparative Toxicogenomics Database, MeSH C100231

Azaribine affects the activity of protein:
- TP53 (PMID 35435491)

Azaribine results in increased activity of protein:
- UMPS (PMID 1036874)
